Reaction: xanthotoxin (MNXM4666) + a reduced flavin (MNXM728238) + O2 (MNXM735438) = 5-hydroxyxanthotoxin (MNXM5557) + an oxidized flavin (MNXM729100) + H2O (WATER)
Not balanced or not checked.

The same reaction in each source database:
- MetaCyc: xanthotoxin + a reduced [NADPH-hemoprotein reductase] + dioxygen => 5-hydroxyxanthotoxin + an oxidized [NADPH-hemoprotein reductase] + H2O

Names: fraxetin 5-hydroxylase
EC numbers: 1.14.14.164 (fraxetin 5-hydroxylase)
Source identifiers: MetaCyc RXN-20028
MetaNetX MNXR164556
